FRD1 (SGD:S000000773)
Organism: Saccharomyces cerevisiae S288C
Type: Gene Ontology causal activity model

Annotated activities:
- FRD1 has fumarate reductase (NADH) activity [PMID 8946166]
- FRD1 acts in cellular response to anoxia [PMID 17345583]
Other statements:
- FRD1 (located in cytosol) [PMID 9587404]
- FRD1 (located in mitochondrion) [PMID 14576278]
- FRD1 (located in plasma membrane) [PMID 16622836]